sepiapterin reductase (L-erythro-7,8-dihydrobiopterin forming)
Rhea reaction RHEA:18953

Enzyme classification: EC 1.1.1.153, sepiapterin reductase (L-erythro-7,8-dihydrobiopterin forming)
Equation: L-erythro-7,8-dihydrobiopterin + NADP(+) = L-sepiapterin + NADPH + H(+)
Left side:
- L-erythro-7,8-dihydrobiopterin: CHEBI:43029; formula C9H13N5O3, charge 0; SMILES C[C@H](O)[C@H](O)C1=Nc2c([nH]c(N)nc2=O)NC1
- NADP(+) [NADP(3−)]: CHEBI:58349; formula C21H25N7O17P3, charge -3; SMILES NC(=O)c1ccc[n+]([C@@H]2O[C@H](COP(=O)([O-])OP(=O)([O-])OC[C@H]3O[C@@H](n4cnc5c(N)ncnc54)[C@H](OP(=O)([O-])[O-])[C@@H]3O)[C@@H](O)[C@H]2O)c1
Right side:
- L-sepiapterin: CHEBI:194527; formula C9H11N5O3, charge 0; SMILES C[C@H](O)C(=O)C1=Nc2c(nc(N)[nH]c2=O)NC1
- NADPH [NADPH(4−)]: CHEBI:57783; formula C21H26N7O17P3, charge -4; SMILES NC(=O)C1=CN([C@@H]2O[C@H](COP(=O)([O-])OP(=O)([O-])OC[C@H]3O[C@@H](n4cnc5c(N)ncnc54)[C@H](OP(=O)([O-])[O-])[C@@H]3O)[C@@H](O)[C@H]2O)C=CC1
- H(+) [hydron]: CHEBI:15378; formula H, charge 1; SMILES [H+]
Reaction SMILES (left to right): C[C@H](O)[C@H](O)C1=NC2=C(NC1)NC(N)=NC2=O.NC(=O)C1=CC=C[N+]([C@@H]2O[C@H](COP(=O)([O-])OP(=O)([O-])OC[C@H]3O[C@@H](N4C=NC5=C4N=CN=C5N)[C@H](OP(=O)([O-])[O-])[C@@H]3O)[C@@H](O)[C@H]2O)=C1>>C[C@H](O)C(=O)C1=NC2=C(N=C(N)NC2=O)NC1.NC(=O)C1=CN([C@@H]2O[C@H](COP(=O)([O-])OP(=O)([O-])OC[C@H]3O[C@@H](N4C=NC5=C4N=CN=C5N)[C@H](OP(=O)([O-])[O-])[C@@H]3O)[C@@H](O)[C@H]2O)C=CC1.[H+]
Status: approved, chemically balanced.
Gene Ontology function: GO:0004757 sepiapterin reductase (NADP+) activity
Cross-references: Reactome R-HSA-1497869.3; MetaCyc SEPIAPTERIN-REDUCTASE-RXN; KEGG R02975
Specific form of: a secondary alcohol + NADP(+) = a ketone + NADPH + H(+) (RHEA:19257)

Enzymes curated in Swiss-Prot (8 proteins, 8 organisms):
- Dictyostelium discoideum (Social amoeba): sprA, Sepiapterin reductase (Q54GP3; physiological direction right-to-left; experimental; PMID:10987137)
- Homo sapiens (Human): SPR, Sepiapterin reductase (P35270; physiological direction right-to-left; experimental; PMID:10350607, PMID:11443547)
- Rattus norvegicus (Rat): Spr, Sepiapterin reductase (P18297; physiological direction right-to-left; experimental; PMID:10350607)
- Bos taurus (Bovine): SPR, Sepiapterin reductase (Q17QK8)
- Meriones unguiculatus (Mongolian jird) (Gerbillus unguiculatus): SPR, Sepiapterin reductase (Q8R536)
- Mus musculus (Mouse): Spr, Sepiapterin reductase (Q64105)
- Xenopus laevis (African clawed frog): spr, Sepiapterin reductase (Q7ZY31)
- Xenopus tropicalis (Western clawed frog) (Silurana tropicalis): spr, Sepiapterin reductase (B0BML7)

Literature: PMID:7052139, PMID:16510994, PMID:6200109, PMID:7528005, PMID:9405351, PMID:11825621, PMID:10987137, PMID:16308317, PMID:3904835
